ent-sandaracopimaradiene 3-hydroxylase / syn-pimaradiene 3-monooxygenase
KEGG ortholog K21719
Symbol: CYP701A8
EC: 1.14.14.70, 1.14.14.68

## Reactions catalysed
* (+)-Sandaracopimaradiene + [Reduced NADPH---hemoprotein reductase] + Oxygen <=> ent-Sandaracopimaradien-3beta-ol + [Oxidized NADPH---hemoprotein reductase] + H2O (R11656)
* 9beta-Pimara-7,15-diene + [Reduced NADPH---hemoprotein reductase] + Oxygen <=> 9beta-Pimara-7,15-diene-3beta-ol + [Oxidized NADPH---hemoprotein reductase] + H2O (R11980)

## Pathways
* Diterpenoid biosynthesis (map00904)
* Biosynthesis of secondary metabolites (map01110)

## Functional classification
* KEGG Orthology (KO) > Brite Hierarchies > Protein families: metabolism > Cytochrome P450
* Enzymes > 1. Oxidoreductases > 1.14  Acting on paired donors, with incorporation or reduction of molecular oxygen > 1.14.14  With reduced flavin or flavoprotein as one donor, and incorporation of one atom of oxygen into the other donor > 1.14.14.68  syn-pimaradiene 3-monooxygenase
* Enzymes > 1. Oxidoreductases > 1.14  Acting on paired donors, with incorporation or reduction of molecular oxygen > 1.14.14  With reduced flavin or flavoprotein as one donor, and incorporation of one atom of oxygen into the other donor > 1.14.14.70  ent-sandaracopimaradiene 3-hydroxylase
* Cytochrome P450 > Cytochrome P450, plant type > CYP701 family

## Genes in model organisms
* Oryza sativa japonica (Japanese rice): CYP701A9, CYP701A8

## Cross-references
* GO: 0102596

## References
* Wang Q et al. CYP701A8: a rice ent-kaurene oxidase paralog diverted to more specialized diterpenoid metabolism. Plant Physiol 158:1418-25 (2012) doi:10.1104/pp.111.187518
* Kitaoka N et al. Optimization of recombinant expression enables discovery of novel cytochrome P450 activity in rice diterpenoid biosynthesis. Appl Microbiol Biotechnol 99:7549-58 (2015) doi:10.1007/s00253-015-6496-2
